L-cysteine degradation IV

Organism: Arabidopsis thaliana
Source: AraCyc PMN 17

Identifier: PWY-8452
Pathway class: L-cysteine Degradation

Summary:
Supporting evidence for this pathway in Arabidopsis thaliana col: This pathway is on the list of Ubiquitous Plant Pathways (UPP) that was generated for the COMET project, which includes pathways that are thought to be present in all or most land plants. All UPP pathways are automatically imported into databases regardless of Pathologic predictions. Summary from MetaCyc: EC 2.8.1.7, is a universal enzyme that converts L-cysteine to L-alanine. The pathway can be considered as both a degradative pathway for cysteine and a biosynthetic pathway for alanine, though it does not appear to play a major role in generating the cellular supply of alanine.

Steps:
1. L-cysteine + an unsulfurated [sulfur carrier] => L-alanine + a sulfurated [sulfur carrier] (EC 2.8.1.7; RXN-12588)
   enzyme: Cysteine desulfurase, mitochondrial, encoded by NFS1 (AT5G65720); evidence: PMID 11158531, 16437155, 17372218. Note: The presence of a mitochondrial form of cysteine desulfurase (AtNFS1) has been demonstrated in Arabidopsis thaliana. This result has been discussed as a proof for the existence of a conserved Fe/S-cluster biosynthesis in mitochondria which is probably linked to intracellular iron homeostasis [PMID 11158531]. Proteins involved in the sulfur (SUF) protein-mediated Fe-S cluster biogenesis such as AtSufE have been shown to induce both the mitochondrial (this gene) and the plastidic form of cysteine desulfursase [PMID 16437155]. Silencing of the plastidic cysteine desulfurase did not influence the mitochondrial form indicating that mitochondria and chloroplast have separate, crucial cysteine desulfurases and Fe-S cluster assembly mechanisms [PMID 17372218].
   enzyme: cysteine desulfurase, encoded by AT1G51310

Genes (2): NFS1, AT1G51310
